MNXR162608: Efflux of rosuvastatin by BCRP from the enterocytes into lumen

Reaction: H(+) [side 1] + ADP [side 1] + Rosuvastatin [side 2] + phosphate [side 1] = ATP [side 1] + Rosuvastatin [side 1] + H2O [side 1]
Mass and charge balanced. Transport between compartments.
Compounds:
- H(+) (MNXM1; mnx:PROTON), H, charge 1, SMILES [H+]
- ADP (MNXM40333; chebi:456216), C10H12N5O10P2, charge -3, SMILES NC1=NC=NC2=C1N=CN2[C@@H]1O[C@H](COP(=O)([O-])OP(=O)([O-])[O-])[C@@H](O)[C@H]1O
- Rosuvastatin (MNXM744873; biggM:rsv), C44H54CaF2N6O12S2, charge 0, SMILES CC(C)C1=C(/C=C/C(O)CC(O)CC(=O)[O-])C(C2=CC=C(F)C=C2)=NC(N(C)S(C)(=O)=O)=N1.CC(C)C1=C(/C=C/C(O)CC(O)CC(=O)[O-])C(C2=CC=C(F)C=C2)=NC(N(C)S(C)(=O)=O)=N1.[Ca+2]
- phosphate (MNXM9; chebi:43474), HO4P, charge -2, SMILES [H]OP(=O)([O-])[O-]
- ATP (MNXM3; chebi:30616), C10H12N5O13P3, charge -4, SMILES NC1=NC=NC2=C1N=CN2[C@@H]1O[C@H](COP(=O)([O-])OP(=O)([O-])OP(=O)([O-])[O-])[C@@H](O)[C@H]1O
- H2O (WATER; mnx:WATER), H2O, charge 0, SMILES [H]O[H]

The same reaction in each source database:
- BiGG RSVATPtu (Efflux of rosuvastatin by BCRP from the enterocytes into lumen): ADP C10H12N5O10P2 [cytosol] + H+ [cytosol] + Phosphate [cytosol] + Rosuvastatin [extracellular] = ATP C10H12N5O13P3 [cytosol] + H2O H2O [cytosol] + Rosuvastatin [cytosol]
